Pathway: acetyl-CoA biosynthesis
Organism: Clostridium botulinum (strain Okra / Type B1)

Class: Metabolic intermediate biosynthesis

Sub-pathway: acetyl-CoA from acetate
Step 1 of 2: Acetate kinase, gene ackA (CLD_2181), UniProt B1II90, EC 2.7.2.1
  acetate + ATP = acetyl phosphate + ADP [RHEA:11352]
  Cofactors: Mg(2+), Mn(2+)
  Location: Cytoplasm
  Function: Catalyzes the formation of acetyl phosphate from acetate and ATP. Can also catalyze the reverse reaction.
  Evidence for the pathway: by sequence model
